Organism: Homo sapiens
General function: Involved in intracellular protein transport
Specific function: Putative target protein of ADP-ribosylation factor
Domains: Arfaptin (PF06456)

Associated metabolites
Guanosine triphosphate

References
PMID 15489334, PMID 18669648, PMID 19690332, PMID 19413330, PMID 9038142, PMID 10413101

Protein: Arfaptin-1 (gene ARFIP1, UniProt P53367, HMDBP08308, locus 4q31.3); also called ADP-ribosylation factor-interacting protein 1